Provisioning of essential nutrients by KLYLS
An endosymbiotic origin of the crimson pigment from the lac insect. Sourajyoti Vaishally, et al. Proc Natl Acad Sci U S A. 2025 Jun 16;122(25). PMC12207437, F3

Provisioning of essential nutrients by KLYLS. (A) Pathways for the synthesis of essential amino acids, (B) vitamins and cofactors, (C) sterols, and (D) uric acid metabolism. Note that complete pathways for biosynthesis of essential amino acids and several vitamins were present only in the genome of the fungal symbiont KLYLS, but not in the Wolbachia or K. lacca genomes. Fungal gene names and prokaryotic homologous gene names, wherever detected for Wolbachia, are reported. Dashed boxes represent precursor pathways, and dashed arrow lines are used where more than one pathway is involved
